# 1-Deoxypentalenate
KEGG compound C20404

Properties
  Formula: C15H22O2
  Exact mass: 234.1620
  Mol weight: 234.33

Reactions
  1-Deoxypentalenate + 2-Oxoglutarate + Oxygen <=> 1-Deoxy-11beta-hydroxypentalenate + Succinate + CO2 (R10157, EC 1.14.11.35)
  1-Deoxypentalenate + Reduced ferredoxin + Oxygen <=> Pentalenate + Oxidized ferredoxin + H2O (R10158, EC 1.14.15.11)
  Pentalen-13-al <=> 1-Deoxypentalenate (R11315)

Pathways
  Biosynthesis of various antibiotics (map00998)
  Metabolic pathways (map01100)
  Biosynthesis of secondary metabolites (map01110)

Modules
  Pentalenolactone biosynthesis, farnesyl-PP => pentalenolactone (M00819)

Classification
  Lipids > PR  Prenol lipids > PR01 Isoprenoids > PR0103 C15 isoprenoids (sesquiterpenes) > PR010374 Pentalenane sesquiterpenoids

Cross-references
  PubChem: 163312141
  ChEBI: 181927
  LIPIDMAPS: LMPR0103890004
